A drug

Properties:
  Formula: C18H34N2O6S. HCl. H2O
  Exact mass: 460.2010
  Mol weight: 461.01

Efficacy:
  Antibacterial, Protein biosynthesis inhibitor

Targets:
  50S ribosomal subunit

Pathways of the targets:
  Ribosome (ko03010)

Class:
  Antibacterial
  DG01578  Lincosamide antibiotic

This drug is Lincomycin hydrochloride hydrate (JP18/USP).
KEGG drug D02346
Also called: LCM; Lincocin (TN)

Classification:
  Anatomical Therapeutic Chemical (ATC) classification > J ANTIINFECTIVES FOR SYSTEMIC USE > J01 ANTIBACTERIALS FOR SYSTEMIC USE > J01F MACROLIDES, LINCOSAMIDES AND STREPTOGRAMINS > J01FF Lincosamides > J01FF02 Lincomycin
  USP drug classification > Antibacterials > Antibacterials, Other > Lincomycin
  Therapeutic category of drugs in Japan > 6  Agents against pathologic organisms and parasites > 61  Antibiotics > 611  Acting mainly on gram-positive bacteria > 6112  Lincomycins
  Drug groups > Antibacterial > DG01578  Lincosamide antibiotic > DG00607  Lincomycin
  Drug classes > Antibacterial > DG01578  Lincosamide antibiotic
  Antimicrobials > Antibacterials > Protein biosynthesis inhibitor > Lincosamide
  Drugs listed in the Japanese Pharmacopoeia > Chemicals

Comment:
  Same as: C14002
  Therapeutic category: 6112
  ATC code: J01FF02
  Chemical structure group: DG00607
  Product (DG00607): D02346<JP/US>

Cross-references:
  CAS: 7179-49-9
  PubChem: 7849405
  LigandBox: D02346
  NIKKAJI: J1.591.912D
